# Heterocodeine
KEGG compound C11779

Properties:
* Formula: C18H21NO3
* Exact mass: 299.1521
* Mol weight: 299.3642

Cross-references:
* CAS: 639-47-4
* PubChem: 13943
* ChEBI: 5685
* NIKKAJI: J14.233F
